Glycine and Serine Metabolism

Organism: Mycoplasma genitalium G37
Source: MgenCyc 16.0

Identifier: GLY_SER_METABOLISM
Pathway class: Pathway

Reactions in order:
1. 2 hydrogen ion [c] + L-Serine [c] + 5,6,7,8-Tetrahydrofolate [c] => glycine [c] + water [c] + 5,10-Methylenetetrahydrofolate [c] (EC 2.1.2.1; GlyA3)
   enzyme: glycine hydroxymethyltransferase, reversible, encoded by serine hydroxymethyltransferase (MG_394); cofactors: Pyridoxal 5'-phosphate; located in c

Genes (1): serine hydroxymethyltransferase
